GPR18: innate immunity interactions
Curated in InnateDB. Organism: Homo sapiens.

- IRF8 interacts with GPR18 (physical association; GPR18 dna). chromatin immunoprecipitation assay, B cell, diffuse large B-cell lymphoma cell, PMID 22096565